Reaction: indole-3-ethanol + O2 = (indol-3-yl)glycol + H2O
Not balanced or not checked.
Compounds:
- indole-3-ethanol (MNXM1686; chebi:17890), C10H11NO, charge 0, SMILES OCCC1=CNC2=C1C=CC=C2
- O2 (MNXM735438; chebi:15379), O2, charge 0, SMILES O=O
- (indol-3-yl)glycol (MNXM8732; metacycM:INDOLE-3-GLYCOL), C10H11NO2, charge 0, SMILES OC[C@H](O)C1=CNC2=C1C=CC=C2
- H2O (WATER; mnx:WATER), H2O, charge 0, SMILES [H]O[H]

The same reaction in each source database:
- ModelSEED: O2 + 2 H+ + Tryptophol = H2O + indole-3-glycol

Names: RXN-5423.c; tryptophan 2'-dioxygenase
EC numbers: 1.13.99.3 (tryptophan 2'-dioxygenase)
Source identifiers: ModelSEED rxn24074
MetaNetX MNXR176883
